PDGF signaling pathway (Mammal) ( PDGF signaling pathway )

Organism: Homo sapiens
Source: INOH (Pathway Commons 12) MI0036130; GO: platelet-derived growth factor receptor signaling pathway (GO:0048008)

Evidence (PubMed): 12952899, 14745969, 10372961, 15207812, 10508235, 18483217

Sub-pathways:
- ERK cascade ( PDGF signaling pathway )
- PLC gamma signaling ( PDGF signaling pathway )
- AKT(PKB) activation signaling ( PDGF signaling pathway )
- PLC gamma signaling ( PDGF signaling pathway )
- AKT(PKB) activation signaling ( PDGF signaling pathway )
- JNK cascade ( PDGF signaling pathway )

Steps in order:

Reaction 1: Binding
Inputs: PDGF-BB [extracellular] + PDGFRb [integral component of plasma membrane]
Outputs: PDGF-BB:PDGFRb [plasma membrane]
Where:
  PDGF-BB = complex of 2 PDGFB
  PDGFB: any of PDGFB
  PDGFRb: any of PDGFRB
  PDGF-BB:PDGFRb = complex of PDGFRb, PDGF-BB
Evidence (PubMed): 16632420, 10372961, 18483217, 9253109
Leads to: step 2

Reaction 2: Binding
Inputs: PDGFRb + PDGFRb
Outputs: PDGFR-bb {form 2}
Takes place in: integral component of plasma membrane
Where:
  PDGFR-bb {form 2} = complex of 2 PDGFRb
Evidence (PubMed): 16632420, 18483217, 9253109, 10372961
Leads to: step 3

Reaction 3: Autophosphorylation
Inputs: 2 PDGFRb
Outputs: 2 PDGFRb_p {8 x phosphorylated}
Takes place in: integral component of plasma membrane
Where:
  PDGFRb_p: any of PDGFRB
Evidence (PubMed): 12952899, 14745969, 10372961, 9253109, 16632420, 18483217
Leads to: step 20, step 4, step 21, step 9, step 18, step 16, step 13

Reaction 4: Binding
Inputs: Nck (NCK1) [cytosol] + 2 PDGFRb_p {8 x phosphorylated} [integral component of plasma membrane]
Outputs: PDGFR-bb:Nck {form 1} [plasma membrane]
Where:
  PDGFR-bb:Nck {form 1} = complex of Nck (NCK1), PDGFR-bb {form 1}
  PDGFR-bb {form 1} = complex of 2 PDGFRb_p {8 x phosphorylated}
Evidence (PubMed): 18483217
Leads to: step 5

Reaction 5: Phosphorylation reaction
Inputs: Nck (NCK1)
Outputs: Nck_p (NCK1) {phosphorylated}
Takes place in: plasma membrane (extrinsic to internal side of plasma membrane)
Catalysed by: PDGFRb_p {8 x phosphorylated} [integral component of plasma membrane]
Evidence (PubMed): 9739761, 9135144
Leads to: step 8, step 6

Reaction 6: Binding
Inputs: Nck_p (NCK1) {phosphorylated} [plasma membrane (extrinsic to internal side of plasma membrane)] + 2 PAK-1 [cytosol]
Outputs: PDGFR-bb:Nck:PAK-1 [plasma membrane]
Where:
  PAK-1: any of PAK1
  PDGFR-bb:Nck:PAK-1 = complex of PAK-1 dimer, Nck_p (NCK1) {phosphorylated}, PDGFR-bb {form 1}
  PAK-1 dimer = complex of 2 PAK-1
Evidence (PubMed): 19465939, 12034353
Leads to: step 23, step 7

Reaction 7: Binding
Inputs: 2 PAK-1 [plasma membrane (extrinsic to internal side of plasma membrane)] + PIXalpha [cytosol]
Outputs: PDGFR-bb:Nck:PAK-1:PIXalpha [plasma membrane]
Where:
  PIXalpha: any of ARHGEF6
  PDGFR-bb:Nck:PAK-1:PIXalpha = complex of PIXalpha, PDGFR-bb {form 1}, PAK-1 dimer, Nck_p (NCK1) {phosphorylated}
Evidence (PubMed): 19465939, 11804587

Reaction 8: Binding
Inputs: Nck_p (NCK1) {phosphorylated} [plasma membrane (extrinsic to internal side of plasma membrane)] + NIK [cytosol]
Outputs: PDGFR-bb:Nck:NIK [plasma membrane]
Where:
  NIK: any of MAP3K14
  PDGFR-bb:Nck:NIK = complex of PDGFR-bb {form 1}, NIK, Nck_p (NCK1) {phosphorylated}
Evidence (PubMed): 9135144, 12034353

Reaction 9: Binding
Inputs: Grb2 [cytosol] + 2 PDGFRb_p {8 x phosphorylated} [integral component of plasma membrane]
Outputs: PDGFR-bb:Grb2:Sos [plasma membrane]
Where:
  Grb2: any of GRB2
  PDGFR-bb:Grb2:Sos = complex of Grb2:Sos {form 1}, PDGFR-bb {form 1}
  Grb2:Sos {form 1} = complex of Grb2, Sos
  Sos: any of SOS1, SOS2
Evidence (PubMed): 18483217, 15207816
Leads to: step 10

Reaction 10: Gdp-gtp exchange
Inputs: RAS:GDP
Outputs: RAS:GTP
Takes place in: plasma membrane (internal side of plasma membrane)
Regulated by: Sos [plasma membrane (extrinsic to internal side of plasma membrane)]
Where:
  RAS:GDP = complex of RAS, GDP
  RAS: any of KRAS, HRAS, NRAS
  RAS:GTP = complex of RAS, GTP
Evidence (PubMed): 18483217, 15207816
Leads to: step 11

Reaction 11: Binding
Inputs: RAS:GTP [plasma membrane (internal side of plasma membrane)] + RAF1 [cytosol]
Outputs: RAS:GTP:RAF1 [plasma membrane (internal side of plasma membrane)]
Where:
  RAF1: any of RAF1
  RAS:GTP:RAF1 = complex of RAF1, RAS:GTP
Evidence (PubMed): 9253109, 15207816
Leads to: step 12

Reaction 12: Activation
Inputs: RAF1
Outputs: RAF1_act
Takes place in: plasma membrane (extrinsic to internal side of plasma membrane)
Regulated by: RAS:GTP [plasma membrane (internal side of plasma membrane)]
Where:
  RAF1_act: any of RAF1
Evidence (PubMed): 9253109

Reaction 13: Binding
Inputs: STAT5 [cytosol] + 2 PDGFRb_p {8 x phosphorylated} [integral component of plasma membrane]
Outputs: PDGFR-bb:STAT5 {form 2} [plasma membrane]
Where:
  STAT5: any of STAT5B, STAT5A
  PDGFR-bb:STAT5 {form 2} = complex of PDGFR-bb {form 1}, STAT5
Evidence (PubMed): 10508235
Leads to: step 14

Reaction 14: Phosphorylation reaction
Inputs: STAT5
Outputs: STAT5_p {phosphorylated}
Takes place in: plasma membrane (extrinsic to internal side of plasma membrane)
Catalysed by: PDGFRb_p {8 x phosphorylated} [integral component of plasma membrane]
Where:
  STAT5_p: any of STAT5B, STAT5A
Evidence (PubMed): 10508235
Leads to: step 15

Reaction 15: Dissociation
Inputs: PDGFR-bb:STAT5 {form 1} [plasma membrane]
Outputs: STAT5_p {phosphorylated} [cytosol] + PDGFR-bb {form 1} [integral component of plasma membrane]
Where:
  PDGFR-bb:STAT5 {form 1} = complex of STAT5_p {phosphorylated}, PDGFR-bb {form 1}
Evidence (PubMed): 10508235

Reaction 16: Binding
Inputs: 2 PDGFRb_p {8 x phosphorylated} [integral component of plasma membrane] + RasGAP [cytosol]
Outputs: PDGFR-bb:RasGAP [plasma membrane]
Where:
  RasGAP: any of RASA1
  PDGFR-bb:RasGAP = complex of RasGAP, PDGFR-bb {form 1}
Evidence (PubMed): 18483217, 10372961
Leads to: step 17

Reaction 17: Hydrolysis
Inputs: RAS:GTP
Outputs: RAS:GDP
Takes place in: plasma membrane (internal side of plasma membrane)
Regulated by: RasGAP [plasma membrane (extrinsic to internal side of plasma membrane)]
Evidence (PubMed): 10508235, 18483217

Reaction 18: Binding
Inputs: 2 PDGFRb_p {8 x phosphorylated} [integral component of plasma membrane] + SHP-2 [cytosol]
Outputs: PDGFR-bb:SHP-2 [plasma membrane]
Where:
  SHP-2: any of PTPN11
  PDGFR-bb:SHP-2 = complex of PDGFR-bb {form 1}, SHP-2
Evidence (PubMed): 18483217
Leads to: step 19

Reaction 19: Dephosphorylation
Inputs: 2 PDGFRb_p {8 x phosphorylated}
Outputs: 2 PDGFRb
Takes place in: integral component of plasma membrane
Catalysed by: SHP-2 [plasma membrane (extrinsic to internal side of plasma membrane)]
Evidence (PubMed): 18483217

Reaction 20: Binding
Inputs: 2 PDGFRb_p {8 x phosphorylated} [integral component of plasma membrane] + Shc [cytosol]
Outputs: PDGFR-bb:Shc [plasma membrane]
Where:
  Shc: any of SHC3, SHC1, SHC2
  PDGFR-bb:Shc = complex of Shc, PDGFR-bb {form 1}
Evidence (PubMed): 18483217

Reaction 21: Binding
Inputs: 2 PDGFRb_p {8 x phosphorylated} [integral component of plasma membrane] + PI3K {form 1} [cytosol]
Outputs: PDGFR-bb:PI3K [plasma membrane]
Where:
  PI3K {form 1} = complex of p110, p85
  p110: any of PIK3CD, PIK3CB, PIK3CA
  p85: any of PIK3R1, PIK3R2
  PDGFR-bb:PI3K = complex of PDGFR-bb {form 1}, PI3K {form 1}
Evidence (PubMed): 10508235

Reaction 22: Gdp-gtp exchange
Inputs: Cdc42:GDP
Outputs: Cdc42:GTP
Takes place in: cytosol
Regulated by: PIXalpha [plasma membrane (extrinsic to internal side of plasma membrane)]
Where:
  Cdc42:GDP = complex of GDP, Cdc42
  Cdc42: any of CDC42
  Cdc42:GTP = complex of Cdc42, GTP
Evidence (PubMed): 10523848, 10461188, 11278486
Leads to: step 23

Reaction 23: Binding
Inputs: 2 PAK-1 [plasma membrane (extrinsic to internal side of plasma membrane)] + Cdc42 [cytosol]
Outputs: PAK-1:Cdc42:GTP {form 2} [plasma membrane (extrinsic to internal side of plasma membrane)]
Where:
  PAK-1:Cdc42:GTP {form 2} = complex of PAK-1 dimer, Cdc42:GTP
Evidence (PubMed): 19465939, 11804587, 15893667
Leads to: step 24

Reaction 24: Dissociation
Inputs: PAK-1:Cdc42:GTP {form 2} [plasma membrane (extrinsic to internal side of plasma membrane)]
Outputs: PAK-1:Cdc42:GTP {form 1} [plasma membrane (extrinsic to internal side of plasma membrane)] + PAK-1 [cytosol]
Where:
  PAK-1:Cdc42:GTP {form 1} = complex of Cdc42:GTP, PAK-1
Evidence (PubMed): 11804587, 15893667
Leads to: step 25

Reaction 25: Autophosphorylation
Inputs: PAK-1
Outputs: PAK-1_p {phosphorylated at 203, phosphorylated at 198, phosphorylated at 57, phosphorylated at 21, phosphorylated at 149, phosphorylated at 144, phosphorylated at 423}
Takes place in: plasma membrane (extrinsic to internal side of plasma membrane)
Where:
  PAK-1_p: any of PAK1
Evidence (PubMed): 11278486, 11804587, 15893667
Leads to: step 26

Reaction 26: Phosphorylation reaction
Inputs: RAF1
Outputs: RAF1_p {phosphorylated at 338}
Takes place in: plasma membrane (extrinsic to internal side of plasma membrane)
Catalysed by: PAK-1_p {phosphorylated at 203, phosphorylated at 198, phosphorylated at 57, phosphorylated at 21, phosphorylated at 149, phosphorylated at 144, phosphorylated at 423}
Where:
  RAF1_p: any of RAF1
Evidence (PubMed): 19465939, 16129686

Reaction 27: Binding
Inputs: PDGF-AA [extracellular] + PDGFRa [integral component of plasma membrane]
Outputs: PDGF-AA:PDGFRa [plasma membrane]
Where:
  PDGF-AA = complex of 2 PDGFA
  PDGFA: any of PDGFA
  PDGFRa: any of PDGFRA
  PDGF-AA:PDGFRa = complex of PDGFRa, PDGF-AA
Evidence (PubMed): 16632420, 10372961, 18483217
Leads to: step 28

Reaction 28: Binding
Inputs: PDGFRa + PDGFRa
Outputs: PDGFR-aa {form 2}
Takes place in: integral component of plasma membrane
Where:
  PDGFR-aa {form 2} = complex of 2 PDGFRa
Evidence (PubMed): 16632420, 18483217, 10372961
Leads to: step 29

Reaction 29: Autophosphorylation
Inputs: 2 PDGFRa
Outputs: 2 PDGFRa_p {5 x phosphorylated}
Takes place in: integral component of plasma membrane
Where:
  PDGFRa_p: any of PDGFRA
Evidence (PubMed): 16632420, 18483217, 14745969, 10372961, 12952899
Leads to: step 33, step 32, step 30

Reaction 30: Binding
Inputs: SHP-2 [cytosol] + 2 PDGFRa_p {5 x phosphorylated} [integral component of plasma membrane]
Outputs: PDGFR-aa:SHP-2 [plasma membrane]
Where:
  PDGFR-aa:SHP-2 = complex of PDGFR-aa {form 1}, SHP-2
  PDGFR-aa {form 1} = complex of 2 PDGFRa_p {5 x phosphorylated}
Evidence (PubMed): 18483217
Leads to: step 31

Reaction 31: Dephosphorylation
Inputs: 2 PDGFRa_p {5 x phosphorylated}
Outputs: 2 PDGFRa
Takes place in: integral component of plasma membrane
Catalysed by: SHP-2 [plasma membrane (extrinsic to internal side of plasma membrane)]
Evidence (PubMed): 18483217

Reaction 32: Binding
Inputs: PI3K {form 1} [cytosol] + 2 PDGFRa_p {5 x phosphorylated} [integral component of plasma membrane]
Outputs: PDGFR-aa:PI3K [plasma membrane]
Where:
  PDGFR-aa:PI3K = complex of PDGFR-aa {form 1}, PI3K {form 1}
Evidence (PubMed): 10372961

Reaction 33: Binding
Inputs: Crk [cytosol] + 2 PDGFRa_p {5 x phosphorylated} [integral component of plasma membrane]
Outputs: PDGFR-aa:Crk [plasma membrane]
Where:
  Crk: any of CRK
  PDGFR-aa:Crk = complex of Crk, PDGFR-aa {form 1}
Evidence (PubMed): 18483217, 10372961

Members (sub-pathways included) (44): AKT1, AKT2, AKT3, ARHGEF6, CDC42, CRK, ELK1, ELK4, GRB2, HRAS, JUN, KRAS, MAP2K1, MAP2K2, MAP2K4, MAP3K1, MAP3K14, MAPK1, MAPK3, MAPK8, NCK1, NRAS, PAK1, PDGFA, PDGFB, PDGFRA, PDGFRB, PDPK1, PIK3CA, PIK3CB, PIK3CD, PIK3R1, PIK3R2, PLCG1, PTPN11, RAF1, RASA1, SHC1, SHC2, SHC3, SOS1, SOS2, STAT5A, STAT5B